YNCB0002W (SGD:S000006562)
Organism: Saccharomyces cerevisiae S288C
Type: Gene Ontology causal activity model

Annotated activities:
- YNCB0002W acts in translational elongation [PMID 9023104]
- YNCB0002W has ribosome binding [PMID 10024171]
- YNCB0002W has triplet codon-amino acid adaptor activity [PMID 9023104]
Other statements:
- YNCB0002W (located in cytosol) [PMID 9023104]